GRK6 (Homo sapiens): relations recorded in PhosphoSitePlus

GRK6 changes the state of ADRB2 [PMID 2871555, 7781920, 8120045, 8514797, 8672451, 11040066 and 23 more]; CXCR4 [PMID 10521508, 12032308, 14704365, 19116316, 19276368, 19651622 and 18 more].
GRK6 controls phosphorylation of ADRB2 [PMID 11040066, 14691047, 14722251, 16280323, 16331289, 16407241 and 16 more]; CXCR4 [PMID 10521508, 12032308, 14704365, 19116316, 19276368, 19651622 and 18 more]; IGF1R [PMID 22509025]; LTB4R [PMID 12077128, 20058876, 22707565, 23911959, 30131369, 37788324]; NHERF1 [PMID 15302935, 17895247, 18088087, 18452278, 18669648, 19413330 and 19 more]; OCLN [PMID 27185880].